inositol 1,4,5-triphosphate receptor type 2
KEGG ortholog K04959
Symbol: ITPR2

[Pathways]
Calcium signaling pathway (map04020)
cGMP-PKG signaling pathway (map04022)
Phosphatidylinositol signaling system (map04070)
Oocyte meiosis (map04114)
Apoptosis (map04210)
Cellular senescence (map04218)
Vascular smooth muscle contraction (map04270)
Apelin signaling pathway (map04371)
Osteoclast differentiation (map04380)
Gap junction (map04540)
Platelet activation (map04611)
NOD-like receptor signaling pathway (map04621)
C-type lectin receptor signaling pathway (map04625)
Long-term potentiation (map04720)
Retrograde endocannabinoid signaling (map04723)
Glutamatergic synapse (map04724)
Cholinergic synapse (map04725)
Serotonergic synapse (map04726)
Dopaminergic synapse (map04728)
Long-term depression (map04730)
Inflammatory mediator regulation of TRP channels (map04750)
GnRH signaling pathway (map04912)
Estrogen signaling pathway (map04915)
Thyroid hormone synthesis (map04918)
Oxytocin signaling pathway (map04921)
Glucagon signaling pathway (map04922)
Renin secretion (map04924)
Aldosterone synthesis and secretion (map04925)
Cortisol synthesis and secretion (map04927)
Parathyroid hormone synthesis, secretion and action (map04928)
GnRH secretion (map04929)
Cushing syndrome (map04934)
Growth hormone synthesis, secretion and action (map04935)
Salivary secretion (map04970)
Gastric acid secretion (map04971)
Pancreatic secretion (map04972)
Alzheimer disease (map05010)
Parkinson disease (map05012)
Spinocerebellar ataxia (map05017)
Prion disease (map05020)
Pathways of neurodegeneration - multiple diseases (map05022)
Shigellosis (map05131)
Human cytomegalovirus infection (map05163)
Kaposi sarcoma-associated herpesvirus infection (map05167)
Human immunodeficiency virus 1 infection (map05170)
Proteoglycans in cancer (map05205)

[Diseases]
Isolated anhidrosis with normal sweat glands (H02281)

[Functional classification]
KEGG Orthology (KO) > Brite Hierarchies > Protein families: signaling and cellular processes > Ion channels
Ion channels > Ligand-gated channels > IP3 receptor

[Genes in model organisms]
Homo sapiens (human): ITPR2
Mus musculus (house mouse): Itpr2
Rattus norvegicus (rat): Itpr2
Danio rerio (zebrafish): itpr2

[Cross-references]
GO: 0005220
TC: 1.A.3.2

[References]
Iwai M et al. Molecular cloning of mouse type 2 and type 3 inositol 1,4,5-trisphosphate receptors and identification of a novel type 2 receptor splice variant. J Biol Chem 280:10305-17 (2005) doi:10.1074/jbc.M413824200
